Reaction: (2R,3E)-phycocyanobilin + an apo-[phycoerythrocyanin beta-subunit] = a [phycoerythrocyanin beta-subunit]-Cys84-phycocyanobilin
Mass and charge balanced.
Compounds:
- (2R,3E)-phycocyanobilin (MNXM1100591; metacycM:CPD-17222), C33H36N4O6, charge -2, SMILES C/C=C1C(=C/C2=C(C)C(CCC(=O)[O-])=C(/C=C3\N=C(/C=C4\NC(=O)C(CC)=C4C)C(C)=C3CCC(=O)[O-])N2)/NC(=O)[C@@H]/1C
- an apo-[phycoerythrocyanin beta-subunit] (MNXM148062; metacycM:Apo-beta-Phycoerythrocyanins), C3H5NOS*2, charge 0, SMILES [*]N[C@@H](CS)C([*])=O
- a [phycoerythrocyanin beta-subunit]-Cys84-phycocyanobilin (MNXM148763; metacycM:Beta-Phycoerythrocyanins-PCB84), C36H41N5O7S*2, charge -2, SMILES [*]N[C@@H](CSC(C)C1/C(=C/C2=C(C)C(CCC(=O)[O-])=C(/C=C3\N=C(/C=C4\NC(=O)C(CC)=C4C)C(C)=C3CCC(=O)[O-])N2)NC(=O)[C@@H]1C)C([*])=O

The same reaction in each source database:
- MetaCyc: a [phycoerythrocyanin beta-subunit]-Cys84-phycocyanobilin <= an apo-[phycoerythrocyanin beta-subunit] + (2R,3E)-phycocyanobilin

Names: phycobiliprotein cysteine-84 phycobilin lyase
EC numbers: 4.4.1.29 (phycobiliprotein cysteine-84 phycobilin lyase)
Source identifiers: MetaCyc RXN-15993
MetaNetX MNXR119763
